FigS4-Aleft.ode (SBML model, repository matthiaskoenig/sbmlutils)

XPP model
This model was converted from XPP ode format to SBML using sbmlutils-0.1.5a6.
# XPP scripts for supplementary Figure S4A left of # Maex R, Grinevich VP, Grinevich V, Budygin E, Bencherif M, Gutkin B (2014) # Understanding the role a7 nicotinic receptors play in dopamine efflux # in nucleus accumbens. ACS Chemical Neuroscience 5, 1032-1040. # # Desensitization model of Figure 2B; varying the concentration of the a7 partial agonist TC-7020.
# Output is accumbal dopamine concentration in microM.
# Naming conventions # # V_ = membrane voltage of (neuron or neuron population) # R_ = release of (transmitter) # C_ = concentration of (transmitter) # I_ = membrane current of (channel or receptor) # P_ = presynatic membrane current of (receptor) # tau_ = time-constant of # tmin_ = minimum value of time-constant of # tmax_ = maximum value of time-constant of # inf_ = steady-state value of # act_ = level of activation of (receptor) # des_ = level of desensitisation of (receptor) # w_ = weight of # EC50_ = halfmax concentration of steady-state response # Ktau_ = halfmax concentration of time-constant # stim_ = stimulation by
# glu = glutamate or glu-ergic neuron (population) # dop = dopamine or dopamine-ergic neuron (population) # gab = gaba or gaba-ergic neuron (population) # ach = acetylcholine # nic = nicotine # a7 = alpha7-type nicACh receptor # a4b2 = alpha4-beta2-type nicACh receptor # bas = basal #
# Units # time seconds # concentration microMolar (nanoMolar in printed figures)
# Transfer functions (input-output) # sigmoid f(x) = 1/(1 + exp(-x)) # halfwave rectification hwr(x) = heav(x) * x # clipped at 0 and 1 clip(x) = (1 + (x-1) * (heav (1-x))) * heav(x) # Hill equation # Hill(x,K,n) = 1 / (1 + (K/x)^n) Hill(x,K,n) = x^n / (x^n + K^n) # competitive Hill ---THIS IS NEW and allows for competitive inhibition between up to three compounds --- compHill(x,y,z,wx,wy,wz,Kx,Ky,Kz,n) = \ (wx * x^n/(x^n + Kx^n * (1 + (y/Ky)^n + (z/Kz)^n))) + \ (wy * y^n/(y^n + Ky^n * (1 + (x/Kx)^n + (z/Kz)^n))) + \ (wz * z^n/(z^n + Kz^n * (1 + (x/Kx)^n + (y/Ky)^n))) # rectangular pulse rect_pulse(t,from,to,amp) = amp * (heav (t-from) - heav (t-to))
# THE MODEL (some of this code is based on Graupner & Gutkin)
# We now have two neuron populations sharing inputs from # glu neurons (mostly a7-driven) and through a4b2 receptors. # The parameter coefficients r and s specify the balance # between these inputs.
par s=0.8,r=0.8
# the dynamics of the dopaminergic neuron population V_dop
V_dop' = (-V_dop - I_gab + hwr (I_basDop + s*I_glu + r*I_b2)) / tau_Vdop
par tau_Vdop=0.02,I_basDop=0.1 aux aux_hwr=hwr (I_basDop + s*I_glu + r*I_b2)
# the dynamics of the gaba-ergic neuron population V_gab
V_gab' = (-V_gab + hwr ((1-s)*I_glu + (1-r)*I_b2)) / tau_Vgab
par tau_Vgab=0.02
# the (stationary) glutamatergic input I_glu to dopamine (and GABA) neurons
I_glu = w_glu * clip (V_glu + P_glu)
par w_glu=1,V_glu=0.1
# the (varying) gaba-ergic input I_gab to dopamine neurons
I_gab = w_gab * clip (V_gab + I_basGab)
aux auxI_gab=I_gab par w_gab=1.5 par I_basGab=-0.05 aux auxI_gab=I_gab
# the presynaptic facilitation of glu input to dopamine (and GABA) neurons
P_glu = P_a7
# the dynamics of presynaptic a7 receptors (same single variable for # glu inputs to dopamine cells in VTA and medium spiny neurons in striatum)
P_a7 = act_a7 * (1 - des_a7) aux auxP_a7=P_a7 aux auxact_a7=act_a7 aux auxsen_a7=1-des_a7
# /* activation of alpha7 */
act_a7' = (- act_a7 + inf_actA7) / tau_actA7
inf_actA7 = compHill(C_ach, C_nic, C_agA7, \ 1, w_actNicA7, w_actAgA7, \ EC50_A7ach, EC50_A7nic, EC50_A7ag, Hill_actA7)
par EC50_A7=80 par EC50_A7ach=68 par EC50_A7nic=13 par Hill_actA7=1.73 par EC50_A7ag=0.03 par w_actNicA7=0.8 par w_actAgA7=0.3 par tau_actA7=0.005
# /* desensitisation of alpha7 */
des_a7' = (- des_a7 + inf_desA7) / tau_desA7
inf_desA7 = compHill( 0, C_nic, C_agA7, \ 1, 1, 1, \ 1, IC50_A7nic, IC50_A7ag, Hill_desA7)
par IC50_A7nic=1.3 par Hill_desA7=2 par IC50_A7ag=0.002
tau_desA7 = tmin_desA7 + \ tmax_desA7 * (1 - inf_desA7) aux aux_tdA7=tau_desA7
par tmin_desA7=0.05 par tmax_desA7=120
# the dynamics of somatic a4b2 receptors on the soma/dendrite of dopamine neurons
I_b2 = act_b2 * (1 - des_b2)
aux auxI_b2=I_b2 aux auxact_b2=act_b2 aux auxsen_b2=1-des_b2
# /* activation of alpha4beta2 */
act_b2' = (- act_b2 + inf_actB2) / tau_actB2
inf_actB2 = compHill(C_ach, C_nic, C_agB2, \ 1, w_actNicB2, w_actAgB2, \ EC50_B2ach, EC50_B2nic, EC50_B2ag, Hill_actB2)
par EC50_actB2=30 par EC50_B2ach=30 par EC50_B2ag=30 par EC50_B2nic=0.23 par Hill_actB2=1.05 par w_actNicB2=2 par w_actAgB2=1 par tau_actB2=0.005
# /* desensitisation */
des_b2' = (- des_b2 + inf_desB2) / tau_desB2
inf_desB2 = Hill (C_nic + C_agB2, EC50_desB2, Hill_desB2)
tau_desB2 = tmin_desB2 + \ tmax_desB2 * Hill (Ktau_desB2, C_nic + C_agB2, Htau_desB2)
aux aux_tdB2=tau_desB2
par EC50_desB2=0.061 par Hill_desB2=0.5 par tmin_desB2=0.5 par tmax_desB2=600 par Ktau_desB2=0.11 par Htau_desB2=3
# the dynamics of dopamine release AND RE-UPTAKE # This is a bit complicated because for a fair comparison, all dopamine levels # are normalized to the same fixed baseline (about 50 nanoMolar). Hence we assume # that homeostatic mechanisms are at work that keep the baseline fixed under variable # parameter conditions (mostly varying cholinergic tones).
R_dop' = (C_basDop * (1 + (V_dop-ss_Vdop) / ss_Vdop) - R_dop) / tau_Rdop - R_dop * Vmax_Rdop / (R_dop + EC50_Rdop)
par tau_Rdop=0.2,P_a7bas=0.01 par C_basDop=0.1 # the following values are from Chen and Budygin 2007 par Vmax_Rdop=1.3 par EC50_Rdop=0.2
# the physiological (ach) and pharmacological (nic, specific a7 and a4b2 agonists) stimuli
# /* acetylcoline */ par C_ach=20
# /* nicotine */ stim_nic = bas_nic + rect_pulse (t, 66, 67, dose_Nic) par dose_Nic=5
# we now simulate an alpha function as a second-order ode # the alpha-function is area normalized # to calculate its peak, take amplitude and divide by 10*e
C_nic_nic' = (-C_nic_nic + stim_nic)/tau1_nic C_nic' = (-C_nic + C_nic_nic)/tau2_nic
par tau1_nic=10,tau2_nic=10,bas_nic=0
# /* alpha7 agonist */
stim_a7 = rect_pulse (t, 36, 37, dose_Aga7)
# THIS IS THE PARAMETER VARIED IN THE FIGURE # par dose_Aga7=0.1 # par dose_Aga7=0.2 par dose_Aga7=0.3 # par dose_Aga7=0.5 # par dose_Aga7=1.0
C_agA7A7' = (-C_agA7A7 + stim_a7) / tau1_agA7 C_agA7' = (-C_agA7 + C_agA7A7) / tau2_agA7
par tau1_agA7=10,tau2_agA7=10
# /* alpha4 beta2 agonist */
stim_b2 = rect_pulse (t, 60, 61, 0) C_agB2' = (-C_agB2 + stim_b2) / tau_agB2
par tau_agB2=10
# /* calculating the steady-states (in reverse order) */ ss_Ib2 = compHill( C_ach, 0, 0, \ 1, w_actNicB2, w_actAgB2, \ EC50_B2ach, EC50_B2nic, EC50_B2ag, Hill_actB2) ss_Pa7 = compHill( C_ach, 0, 0, \ 1, w_actNicA7, w_actAgA7, \ EC50_A7ach, EC50_A7nic, EC50_A7ag, Hill_actA7) ss_Pglu = ss_Pa7 ss_Iglu = w_glu * clip (V_glu + ss_Pglu) ss_Vgab = hwr ((1-s)*ss_Iglu + (1-r)*ss_Ib2) ss_Igab = w_gab * clip (ss_Vgab + I_basGab) ss_Vdop = - ss_Igab + hwr (I_basDop + s*ss_Iglu + r*ss_Ib2) # aux auxss_Vdop=ss_Vdop
# the initial conditions act_a7(0)=0 des_a7(0)=0 act_b2(0)=0 des_b2(0)=0 V_dop(0)=0 V_gab(0)=0 C_nic(0)=bas_nic C_nic_nic(0)=bas_nic
# the numerical parameters @ MAXSTOR=500000 @ BOUNDS=1e+8 @ DT=0.005 @ TOTAL=150 @ xlo=20 @ xhi=120 @ ylo=0 @ yhi=0.12 @ METHOD=rk @ NJMP=20 @ YP=r_dop done
This file has been produced by sbmlutils.
Copyright © 2017 Matthias Koenig
Redistribution and use of any part of this model, with or without modification, are permitted provided that the following conditions are met:
Redistributions of this SBML file must retain the above copyright notice, this list of conditions and the following disclaimer.
Redistributions in a different form must reproduce the above copyright notice, this list of conditions and the following disclaimer in the documentation and/or other materials provided with the distribution.


Rules and equations
- d(V_dop)/dt = (-V_dop - I_gab + hwr(I_basDop + s * I_glu + r * I_b2)) / tau_Vdop
- d(V_gab)/dt = (-V_gab + hwr((1 - s) * I_glu + (1 - r) * I_b2)) / tau_Vgab
- d(act_a7)/dt = (-act_a7 + inf_actA7) / tau_actA7
- d(des_a7)/dt = (-des_a7 + inf_desA7) / tau_desA7
- d(act_b2)/dt = (-act_b2 + inf_actB2) / tau_actB2
- d(des_b2)/dt = (-des_b2 + inf_desB2) / tau_desB2
- d(R_dop)/dt = (C_basDop * (1 + (V_dop - ss_Vdop) / ss_Vdop) - R_dop) / tau_Rdop - R_dop * Vmax_Rdop / (R_dop + EC50_Rdop)
- d(C_nic_nic)/dt = (-C_nic_nic + stim_nic) / tau1_nic
- d(C_nic)/dt = (-C_nic + C_nic_nic) / tau2_nic
- d(C_agA7A7)/dt = (-C_agA7A7 + stim_a7) / tau1_agA7
- d(C_agA7)/dt = (-C_agA7 + C_agA7A7) / tau2_agA7
- d(C_agB2)/dt = (-C_agB2 + stim_b2) / tau_agB2
- aux_hwr = hwr(I_basDop + s * I_glu + r * I_b2)
- I_glu = w_glu * clip(V_glu + P_glu)
- I_gab = w_gab * clip(V_gab + I_basGab)
- auxI_gab = I_gab
- P_glu = P_a7
- P_a7 = act_a7 * (1 - des_a7)
- auxP_a7 = P_a7
- auxact_a7 = act_a7
- auxsen_a7 = 1 - des_a7
- inf_actA7 = compHill(C_ach, C_nic, C_agA7, 1, w_actNicA7, w_actAgA7, EC50_A7ach, EC50_A7nic, EC50_A7ag, Hill_actA7)
- inf_desA7 = compHill(0, C_nic, C_agA7, 1, 1, 1, 1, IC50_A7nic, IC50_A7ag, Hill_desA7)
- tau_desA7 = tmin_desA7 + tmax_desA7 * (1 - inf_desA7)
- aux_tdA7 = tau_desA7
- I_b2 = act_b2 * (1 - des_b2)
- auxI_b2 = I_b2
- auxact_b2 = act_b2
- auxsen_b2 = 1 - des_b2
- inf_actB2 = compHill(C_ach, C_nic, C_agB2, 1, w_actNicB2, w_actAgB2, EC50_B2ach, EC50_B2nic, EC50_B2ag, Hill_actB2)
- inf_desB2 = Hill(C_nic + C_agB2, EC50_desB2, Hill_desB2)
- tau_desB2 = tmin_desB2 + tmax_desB2 * Hill(Ktau_desB2, C_nic + C_agB2, Htau_desB2)
- aux_tdB2 = tau_desB2
- stim_nic = bas_nic + rect_pulse(t, 66, 67, dose_Nic)
- stim_a7 = rect_pulse(t, 36, 37, dose_Aga7)
- stim_b2 = rect_pulse(t, 60, 61, 0)
- ss_Ib2 = compHill(C_ach, 0, 0, 1, w_actNicB2, w_actAgB2, EC50_B2ach, EC50_B2nic, EC50_B2ag, Hill_actB2)
- ss_Pa7 = compHill(C_ach, 0, 0, 1, w_actNicA7, w_actAgA7, EC50_A7ach, EC50_A7nic, EC50_A7ag, Hill_actA7)
- ss_Pglu = ss_Pa7
- ss_Iglu = w_glu * clip(V_glu + ss_Pglu)
- ss_Vgab = hwr((1 - s) * ss_Iglu + (1 - r) * ss_Ib2)
- ss_Igab = w_gab * clip(ss_Vgab + I_basGab)
- ss_Vdop = -ss_Igab + hwr(I_basDop + s * ss_Iglu + r * ss_Ib2)
- t = time

Functions
- max(x, y) = {x if x > y; otherwise y}
- min(x, y) = {x if x < y; otherwise y}
- heav(x) = {0 if x < 0; 0.5 if x = 0; 1 if x > 0}
- mod(x, y) = {x - y * ceiling(x / y) if x < 0 xor y < 0; otherwise x - y * floor(x / y)}
- f(x) = 1 / (1 + exp(-x))
- hwr(x) = heav(x) * x
- clip(x) = (1 + (x - 1) * heav(1 - x)) * heav(x)
- Hill(x, K, n) = x^n / (x^n + K^n)
- compHill(x, y, z, wx, wy, wz, Kx, Ky, Kz, n) = wx * x^n / (x^n + Kx^n * (1 + (y / Ky)^n + (z / Kz)^n)) + wy * y^n / (y^n + Ky^n * (1 + (x / Kx)^n + (z / Kz)^n)) + wz * z^n / (z^n + Kz^n * (1 + (x / Kx)^n + (y / Ky)^n))
- rect_pulse(t, from, to, amp) = amp * (heav(t - from) - heav(t - to))

Parameters
s = 0.8; r = 0.8; tau_Vdop = 0.02; I_basDop = 0.1; tau_Vgab = 0.02; w_glu = 1; V_glu = 0.1; w_gab = 1.5; I_basGab = -0.05; EC50_A7 = 80; EC50_A7ach = 68; EC50_A7nic = 13
Hill_actA7 = 1.73; EC50_A7ag = 0.03; w_actNicA7 = 0.8; w_actAgA7 = 0.3; tau_actA7 = 0.005; IC50_A7nic = 1.3; Hill_desA7 = 2; IC50_A7ag = 0.002; tmin_desA7 = 0.05; tmax_desA7 = 120; EC50_actB2 = 30; EC50_B2ach = 30
EC50_B2ag = 30; EC50_B2nic = 0.23; Hill_actB2 = 1.05; w_actNicB2 = 2; w_actAgB2 = 1; tau_actB2 = 0.005; EC50_desB2 = 0.061; Hill_desB2 = 0.5; tmin_desB2 = 0.5; tmax_desB2 = 600; Ktau_desB2 = 0.11; Htau_desB2 = 3
tau_Rdop = 0.2; P_a7bas = 0.01; C_basDop = 0.1; Vmax_Rdop = 1.3; EC50_Rdop = 0.2; C_ach = 20; dose_Nic = 5; tau1_nic = 10; tau2_nic = 10; bas_nic = 0; dose_Aga7 = 0.3; tau1_agA7 = 10
tau2_agA7 = 10; tau_agB2 = 10; act_a7 = 0; des_a7 = 0; act_b2 = 0; des_b2 = 0; V_dop = 0; V_gab = 0; C_nic = 0; C_nic_nic = 0; R_dop = 0; C_agA7A7 = 0
C_agA7 = 0; C_agB2 = 0

Initial assignments
- C_nic = bas_nic
- C_nic_nic = bas_nic